SSC5D (Homo sapiens): relations recorded in Comparative Toxicogenomics Database
This database curates links between chemicals and genes. Its gene-to-gene pairs are inferred by rule, often only because both genes are linked to the same chemical, so the cited papers may not show a direct effect.

SSC5D has its expression controlled by TGFB1 [PMID 30165855].
SSC5D is affected by 17beta-estradiol [PMID 30165855]; S-(1,2-dichlorovinyl)-L-cysteine [PMID 35811015]; aflatoxin B1 [PMID 30157460]; benzo[a]pyrene [PMID 32234424]; butanal [PMID 26079696]; calcitriol [PMID 26485663]; daidzein [PMID 27424125]; daidzein 7-O-beta-D-glucoside [PMID 27424125]; dioxygen [PMID 26516004]; doxorubicin [PMID 29803840]; genistein [PMID 27424125]; genistein 7-O-beta-D-glucoside [PMID 27424125]; glycitein [PMID 27424125]; glycitin [PMID 27424125]; gold molecular entity [PMID 34973136]; lipopolysaccharide [PMID 35811015]; nickel atom [PMID 25583101]; temozolomide [PMID 31758290]; valproic acid [PMID 29154799].